Walking down Skeletal Muscle Lane: From Inflammasome to Disease
Walking down Skeletal Muscle Lane: From Inflammasome to Disease. Nicolas Dubuisson, et al. Cells. 2021 Nov;10(11):3023. PMC8616386, F6

NLRP3 inflammasome and diseased skeletal muscle, case of Duchenne muscular dystrophy. This figure summarizes the central role of NLRP3 in dystrophic muscle inflammation, as well as several of its potential inhibitors. Briefly, the dystrophic muscle is characterized by absence of the dystrophin protein and its associated protein complex, which, in normal cells, links the intracellular cytoskeleton to the extracellular matrix, thus preserving the fiber membrane stability and permeability. Simple contraction of the dystrophic muscle causes microtears in the membrane and the subsequent release of intracellular DAMPS, which, in turn, can act in an autoparacrine manner to activate NLRP3 inflammasome in muscle fibers. Activated NLRP3 leads to an extreme release of inflammatory cytokines and DAMPS, thus maintaining and exaggerating the inflammatory response, eventually leading to pyroptosis and muscle degeneration. Rescuing the dystrophic phenotype can be achieved by alleviating muscle inflammation, in part through repression of NLRP3 inflammasome. This action can be accomplished by several factors. Firstly, adiponectin, a pleiotropic adipokine with potent anti-inflammatory effects, could strongly activate AMPK pathway that represses NLRP3 through reducing NF-κB activity and oxidative stress. Secondly, adiponectin, also through AMPK, increases the expression of its muscle anti-inflammatory mediator, miR-711, which can inhibit both the priming and activation of NLRP3. Thirdly, several drugs and molecules, such as AICAR, resveratrol and metformin, could repress NLRP3 through specific activation of the AMPK pathway. Fourthly, ghrelin, a gastric peptide with anti-inflammatory effect, could also put a brake on muscle inflammation through reduction in NLRP3 activation. Fifthly, curcumin, a potent NF-kB inhibitor, could hinder NLRP3 and the production of inflammatory cytokines. Finally, MCC950, a specific NLRP3 inhibitor, could greatly attenuate the pathogenesis of the dystrophic phenotype, mainly by protecting the muscle from inflammation. Symbols in circles indicate: ‘P’, phosphorylation; ‘+’, activation; and ‘−’, inhibition.

Candidate Homo sapiens genes, from OCR of the figure and alias matching: TLR4, NLRP3, GHSR, MIR711, GSDMD, ADIPOR1
